ERVMER34-1 (Homo sapiens): relations recorded in Comparative Toxicogenomics Database
Pathway Commons computed the links between genes from records about chemicals. Many just mean that two genes share a chemical or a treatment in the cited papers.

ERVMER34-1 has its expression controlled by NOG [PMID 27188386].
ERVMER34-1 is affected by Arsenic Trioxide [PMID 26705709]; Copper [PMID 20971185]; Resveratrol [PMID 23557933]; S-(1,2-dichlorovinyl)-L-cysteine [PMID 35811015]; aristolochic acid A [PMID 33212167]; benzo[a]pyrene [PMID 32234424]; bis(2-chloroethyl) sulfide [PMID 25102026]; cisplatin [PMID 27392435]; dorsomorphin [PMID 27188386]; lipopolysaccharide [PMID 35811015]; paracetamol [PMID 29067470]; pioglitazone [PMID 30031879]; sodium arsenite [PMID 29301061]; sodium dodecyl sulfate [PMID 31734321]; triclosan [PMID 30510588]; valproic acid [PMID 23179753, 25979313, 26272509, 27188386, 28001369].